Pathway: nitric oxide reduction
Organism: Escherichia coli O139:H28 (strain E24377A / ETEC)

Class: Nitrogen metabolism

Member: Anaerobic nitric oxide reductase transcription regulator NorR, gene norR (EcE24377A_2992), UniProt A7ZQD8
  Function: Required for the expression of anaerobic nitric oxide (NO) reductase, acts as a transcriptional activator for at least the norVW operon. Activation also requires sigma-54.
  Evidence for the pathway: by sequence model
Member: Anaerobic nitric oxide reductase flavorubredoxin, gene norV (EcE24377A_2994), UniProt A7ZQD9
  Cofactors: Fe cation, FMN
  Location: Cytoplasm
  Function: Anaerobic nitric oxide reductase; uses NADH to detoxify nitric oxide (NO), protecting several 4Fe-4S NO-sensitive enzymes. Has at least 2 reductase partners, only one of which (NorW, flavorubredoxin reductase) has been identified. NO probably binds to the di-iron center; electrons enter from the NorW at rubredoxin and are transferred sequentially to the FMN center and the di-iron center. Also able to function as an aerobic oxygen reductase.
  Evidence for the pathway: by sequence model
Member: Nitric oxide reductase FlRd-NAD(+) reductase, gene norW (EcE24377A_2995), UniProt A7ZQE0, EC 1.18.1.-
  2 reduced [nitric oxide reductase rubredoxin domain] + NAD(+) + H(+) = 2 oxidized [nitric oxide reductase rubredoxin domain] + NADH [RHEA:42960]
  Cofactors: FAD
  Location: Cytoplasm
  Evidence for the pathway: by sequence model
